Category: Cysteine rich transmembrane BMP regulators
Organism: Homo sapiens
Source: HGNC, mainclass

Members (4):
BMPER, CRIM1, KCP, VWCE